Oxidative stress leading to decreased lung function
Organism: Homo sapiens. WikiPathways WP5703.
Classified as: respiratory system disease pathway; multi-ciliated epithelial cell

Molecular Adverse Outcome Pathway for AOP 411, "Oxidative stress Leading to Decreased Lung Function ". Key Event nodes and the relationships between them are from AOP-Wiki RDF 97191db (2026-08-01); the green pathway nodes are the molecular pathways mapped to each Key Event and approved in the molAOP Builder (snapshot 2026-08-13).

How the pathway is wired (the order is not curated; it follows the arrows of the diagram):
1. KE1392: Increase, Oxidative Stress -- [Oxidative damage response]
2. KE1392: Increase, Oxidative Stress -- [Oxidative stress response]
3. KE1392: Increase, Oxidative Stress -- [Molecular pathway for oxidative stress]
4. KE1392: Increase, Oxidative Stress leads to KE1908: Cilia Beat Frequency, Decreased
5. KE1908: Cilia Beat Frequency, Decreased -- [Ciliopathies]
6. KE1908: Cilia Beat Frequency, Decreased leads to KE1909: Mucociliary Clearance, Decreased
7. KE1909: Mucociliary Clearance, Decreased -- [Ciliopathies]
8. KE1909: Mucociliary Clearance, Decreased leads to KE1250: Decrease, Lung function

Linked pathways: Oxidative stress response; Oxidative damage response; Ciliopathies; Molecular pathway for oxidative stress
Notes on components:
- [Oxidative stress response]: molAOP Builder mapping: high confidence, responsive connection; assessment relationship=None, basis=None, specificity=None, coverage=None; approved 2026-03-03T11:59:04.831564
- [Oxidative damage response]: molAOP Builder mapping: high confidence, responsive connection; assessment relationship=responsive, basis=known, specificity=includes, coverage=minor; approved 2026-07-29T16:47:55.081287
- [Ciliopathies]: molAOP Builder mapping: high confidence, causative connection; assessment relationship=causative, basis=likely, specificity=includes, coverage=keysteps; approved 2026-08-10T10:19:07.867217
- [Ciliopathies]: molAOP Builder mapping: medium confidence, causative connection; assessment relationship=causative, basis=known, specificity=includes, coverage=minor; approved 2026-08-10T07:53:24.151374
- [Molecular pathway for oxidative stress]: molAOP Builder mapping: high confidence, other connection; assessment relationship=None, basis=None, specificity=None, coverage=None; approved 2026-03-03T08:48:52.213466
References:
- Martens M et al. (2022) Providing Adverse Outcome Pathways from the AOP-Wiki in a Semantic Web Format to Increase Usability and Accessibility of the Content Appl In Vitro Toxicol. PMID 35388368
- Martens M et al. (2018) Introducing WikiPathways as a Data-Source to Support Adverse Outcome Pathways for Regulatory Risk Assessment of Chemicals and Nanomaterials Front Genet. PMID 30622555